Organism: Acinetobacter baumannii (strain SDF)

Sub-pathway: L-isoleucine from 2-oxobutanoate
Step 2 of 4: Ketol-acid reductoisomerase (NADP(+)), gene ilvC (ABSDF2975), UniProt B0VKP5, EC 1.1.1.86
  (2R)-2,3-dihydroxy-3-methylbutanoate + NADP(+) = (2S)-2-acetolactate + NADPH + H(+) [RHEA:22068]
  (2R,3R)-2,3-dihydroxy-3-methylpentanoate + NADP(+) = (S)-2-ethyl-2-hydroxy-3-oxobutanoate + NADPH + H(+) [RHEA:13493]
  Cofactors: Mg(2+)
  Function: Involved in the biosynthesis of branched-chain amino acids (BCAA). Catalyzes an alkyl-migration followed by a ketol-acid reduction of (S)-2-acetolactate (S2AL) to yield (R)-2,3-dihydroxy-isovalerate. In the isomerase reaction, S2AL is rearranged via a Mg-dependent methyl migration to produce 3-hydroxy-3-methyl-2-ketobutyrate (HMKB). In the reductase reaction, this 2-ketoacid undergoes a metal-dependent reduction by NADPH to yield (R)-2,3-dihydroxy-isovalerate.
  Evidence for the pathway: by sequence model
Step 3 of 4: Dihydroxy-acid dehydratase, gene ilvD (ABSDF3647), UniProt B0VQ11, EC 4.2.1.9
  (2R)-2,3-dihydroxy-3-methylbutanoate => 3-methyl-2-oxobutanoate + H2O [RHEA:24809]
  (2R,3R)-2,3-dihydroxy-3-methylpentanoate => (S)-3-methyl-2-oxopentanoate + H2O [RHEA:27694]
  Cofactors: [2Fe-2S] cluster, Mg(2+)
  Evidence for the pathway: by sequence model

Pathway: L-isoleucine biosynthesis (amino-acid biosynthesis) in Acinetobacter baumannii (strain SDF).
